N-(3-chloro-4-morpholin-4-yl) phenyl-N'-hydroxyimido formamide
Homo sapiens, Comparative Toxicogenomics Database, MeSH C503100

N-(3-chloro-4-morpholin-4-yl) phenyl-N'-hydroxyimido formamide results in decreased activity of protein:
- CYP4A11, CYP4F2 (PMID 15831442)
